14 kDa phosphohistidine phosphatase (PHPT1, UniProt Q9NRX4)

Organism: Homo sapiens
EC: 3.1.3.-

Function
Exhibits phosphohistidine phosphatase activity.

Reactions catalysed
β-D-Fructose 2-phosphate + Water => D-Fructose + Phosphoric acid